Pathway: 3-deoxy-D-manno-octulosonate biosynthesis
Organism: Yersinia pseudotuberculosis serotype O:1b (strain IP 31758)

Class: Carbohydrate biosynthesis

Sub-pathway: 3-deoxy-D-manno-octulosonate from D-ribulose 5-phosphate
Step 2 of 3: 2-dehydro-3-deoxyphosphooctonate aldolase, gene kdsA (YpsIP31758_2062), UniProt A7FIF7, EC 2.5.1.55
  D-arabinose 5-phosphate + phosphoenolpyruvate + H2O = 3-deoxy-alpha-D-manno-2-octulosonate-8-phosphate + phosphate [RHEA:14053]
  Location: Cytoplasm
  Evidence for the pathway: by sequence model
